Organism: Schizosaccharomyces pombe
Source: Gene Ontology annotations (PomBase)

Targets (1):
- ssc1 (SPAC664.11), chaperone Ssc1: target of ATP-dependent protein disaggregase activity, orthology

Protein: hsp78
Regulator gene: SPBC4F6.17c, protein Hsp78
